Polypeptide chain elongation in Burkholderia mallei (strain SAVP1)

Class: Protein biosynthesis

Member: Elongation factor P, gene efp (BMASAVP1_A2459), UniProt A1V6B0
  Location: Cytoplasm
  Function: Involved in peptide bond synthesis. Stimulates efficient translation and peptide-bond synthesis on native or reconstituted 70S ribosomes in vitro. Probably functions indirectly by altering the affinity of the ribosome for aminoacyl-tRNA, thus increasing their reactivity as acceptors for peptidyl transferase.
  Evidence for the pathway: by sequence model
